Curated chemical-gene interactions, Comparative Toxicogenomics Database
Organism: Canis lupus familiaris

The compound results in decreased expression of protein:
- AVP (PMID 1934541)

The compound results in increased expression of mRNA:
- HSD11B1 (PMID 21798686)

The compound results in increased expression of protein:
- NPPA (PMID 1934541)

Effects on cell and tissue processes:
- the compound results in increased apoptotic process, in Tendons, Cells, Cultured (PMID 18704240)
- the compound results in increased apoptotic process, in Chondrocytes, Cells, Cultured (PMID 18704240)
- Mifepristone inhibits the reaction [the compound results in increased apoptotic process], in Tendons, Cells, Cultured (PMID 18704240)
- Mifepristone inhibits the reaction [the compound results in increased apoptotic process], in Chondrocytes, Cells, Cultured (PMID 18704240)
- the compound results in decreased cell population proliferation, in Tendons, Cells, Cultured (PMID 18704240)
- the compound results in decreased cell population proliferation, in Chondrocytes, Cells, Cultured (PMID 18704240)

Compound: Dexamethasone (MeSH D003907)
